L-cysteine biosynthesis IX (Trichomonas vaginalis)

Organisms with evidence: Arabidopsis thaliana, Escherichia coli str. K-12 substr. MG1655, Rattus norvegicus, Trichomonas vaginalis, Homo sapiens, Methanocaldococcus jannaschii, Methanosarcina acetivorans, Thermococcus kodakarensis, Aeropyrum pernix
Source: MetaCyc
The source copy stores no step order; order and directions below are inferred from shared metabolites.

Identifier: PWY-8010
Pathway class: L-cysteine Biosynthesis
Expected taxonomic range: Parabasalia; Archaea
Key reactions: O-phosphoserine sulfhydrylase

Reaction steps:
1. 3-phospho-D-glycerate + NAD+ <=> H+ + 3-phosphooxypyruvate + NADH (EC 1.1.1.95; PGLYCDEHYDROG-RXN)
   enzyme: 3-phosphoglycerate dehydrogenase [Arabidopsis thaliana], encoded by PGDH (At1g17745); located in chloroplast
   enzyme: D-3-phosphoglycerate dehydrogenase [Escherichia coli], encoded by serA (b2913); inhibited by glycine (allosteric), L-serine (allosteric); located in cytosol
   enzyme: 3-phosphoglycerate dehydrogenase [Rattus norvegicus], encoded by Phgdh (O08651)
   enzyme: phosphoglycerate dehydrogenase [Trichomonas vaginalis], encoded by PGDH1 (A2DLU8)
   enzyme: D-3-phosphoglycerate dehydrogenase [Homo sapiens], encoded by PHGDH (O43175)
2. L-glutamate + 3-phosphooxypyruvate <=> O-phospho-L-serine + 2-oxoglutarate (EC 2.6.1.52; PSERTRANSAM-RXN)
   enzyme: phosphoserine transaminase [Trichomonas vaginalis], encoded by PSAT1 (A2FXW5); cofactors: pyridoxal 5'-phosphate
   enzyme: phosphoserine aminotransferase, gene not recorded (protein phosphoserine aminotransferase 1)
   enzyme: phosphoserine aminotransferase [Methanocaldococcus jannaschii], encoded by serC (MJ0959); cofactors: pyridoxal 5'-phosphate
   enzyme: phosphoserine aminotransferase [Arabidopsis thaliana], encoded by PSAT (At4g35630); located in chloroplast
   enzyme: phosphoserine aminotransferase [Methanosarcina acetivorans], encoded by serC (MA_2304)
   enzyme: phosphoserine aminotransferase [Homo sapiens], encoded by PSAT1 (Q9Y617)
   enzyme: 3-phosphoserine aminotransferase [Escherichia coli], encoded by serC (b0907); cofactors: pyridoxal 5'-phosphate; located in cytosol
   enzyme: phosphoserine transaminase [Rattus norvegicus], encoded by Psat1
3. O-phospho-L-serine + hydrogen sulfide => L-cysteine + phosphate (EC 2.5.1.65; 2.5.1.65-RXN)
   enzyme: O-phosphoserine sulfhydrylase [Trichomonas vaginalis], encoded by CS1 (A2EI82); cofactors: pyridoxal 5'-phosphate
   enzyme: O-phosphoserine sulfhydrylase [Thermococcus kodakarensis], encoded by cysK (Q5JIZ7); cofactors: pyridoxal 5'-phosphate
   enzyme: O-phosphoserine sulfhydrylase [Aeropyrum pernix], encoded by cysO (APE_1586); cofactors: pyridoxal 5'-phosphate; inhibited by Pb2+, Hg2+

Genes (12): PGDH, serA, Phgdh, PGDH1, PHGDH, PSAT1, serC, PSAT, Psat1, CS1, cysK, cysO
